TRIM14: innate immunity interactions
Curated in InnateDB. Organism: Homo sapiens.

- RNF2 (RING1B) physically associates with TRIM14 (physical association). coimmunoprecipitation, epithelial cell, prostate gland, PMID 24457600